Kinetic measurements of one enzymatic reaction
Escherichia coli: beta-galactosidase (EC 3.2.1.23).
  - forward direction; rate law Michaelis-Menten; pH 7.5, 25 °C; Km(3-Methylpyridyl-beta-D-galactopyranoside) 0.00118 ± 9e-05 M, kcat/Km(3-Methylpyridyl-beta-D-galactopyranoside) 26 M^-1 s^-1, kcat 0.031 s^-1
Escherichia coli: beta-galactosidase (EC 3.2.1.23), ebgA (P06864), ebgC (P0AC73), ebgA (P06864). Source: The catalytic consequences of experimental evolution. Transition-state structure during catalysis by the evolved beta-galactosidases of Escherichia coli (ebg enzymes) changed by a single mutational event (PMID 2505746).
  - forward direction
  values for mutant epg_a, pH 7.5, 25.0 °C: Km(3-Methylpyridyl-beta-D-galactopyranoside) 0.0011 M, kcat(3-Methylpyridyl-beta-D-galactopyranoside) 0.04 s^-1
  values for mutant epg_b, pH 7.5, 25.0 °C: Km(3-Methylpyridyl-beta-D-galactopyranoside) 0.0015 M, kcat(3-Methylpyridyl-beta-D-galactopyranoside) 0.04 s^-1

Reaction: H2O + 3-Methylpyridyl-beta-D-galactopyranoside <-> beta-D-Galactose + 3-Methylpyridine (SABIO-RK)
MetaNetX Reaction: MNXR129723